GNAZ (Homo sapiens): relations recorded in NCI Pathway Interaction Database
The pairs below are inferred automatically from reactions and complexes. Any citations are for those, not for the pair itself.

GNAZ catalyses a step that follows the step catalysed by AGT [PMID 1883394, 8125934, 9846481, 10677043, 11287959, 11355880 and 11 more]; PTP4A3 [PMID 1883394, 8125934, 9846481, 10677043, 11287959, 11355880 and 11 more].